# AL6 regulon

Organism: Arabidopsis thaliana
Source: AGRIS AtRegNet

Targets (1):
- PHV (AT1G30490), Homeobox-leucine zipper family protein / lipid-binding START domain-containing protein: direct, Taylor-Teeples et al. 2014, PMID 25533953

Regulator gene: AT2G02470, alfin-like 6
